Eya1/3-Dach1/2-Six1 complex
Mus musculus, CORUM

Two-step chip assay using either specific anti-Six1 IgG or anti-Eya1/3 IgG, indicating that Dach1/2 is co-recruited along with Six1 and Eya1/3, respectively, onto the c-Myc promoter. Since the authors did not specify Dach as well as Eya, we used isoform Dach1 and isoform Eya1, respectively..

Functions: regulation of transcription, DNA-templated; DNA binding; nucleus; animal organ development
Cell line: C2C12 cells
Purification: chromatin immunoprecipitation assays
Reference: PMID 14628042

Subunits (3):
- Dach1 (dachshund family transcription factor 1): Dachshund homolog 1
- Eya1 (EYA transcriptional coactivator and phosphatase 1): Eyes absent homolog 1
- Six1 (sine oculis-related homeobox 1): Homeobox protein SIX1
